# ZENTELLA_DEX_VECTOR_UP

Organism: Arabidopsis thaliana
Source: PlantGSEA

Up-DEX-Regulated Genes in the Vector Control Dataset (Table S3 PubmedID:17933900)

Genes (429):
ABA3, ABCB4, ABCC2, ABI2, AGC2-1, AKR4C8, ALE2, AMP1, AOC1, AOC2, AOC3, AOX1A, AR781, ARFD1A, ARFD1B, ARIA, ARO2, ARO3, AT1G02750, AT1G03740, AT1G05060, AT1G05575, AT1G05577, AT1G05710, AT1G05790,
AT1G05960, AT1G06620, AT1G07030, AT1G07560, AT1G11120, AT1G11200, AT1G11390, AT1G13340, AT1G15430, AT1G16850, AT1G17340, AT1G18910, AT1G19370, AT1G20310, AT1G21010, AT1G24140, AT1G26130, AT1G26330, AT1G26380, AT1G26665, AT1G27820, AT1G28590, AT1G28600, AT1G28610, AT1G30740,
AT1G32780, AT1G33750, AT1G49000, AT1G49520, AT1G51920, AT1G52910, AT1G56020, AT1G56080, AT1G56150, AT1G59550, AT1G60420, AT1G60610, AT1G60740, AT1G61420, AT1G62422, AT1G62610, AT1G63380, AT1G63530, AT1G63540, AT1G63720, AT1G64700, AT1G64710, AT1G67920, AT1G68140, AT1G68330,
AT1G69680, AT1G70750, AT1G76070, AT1G76700, AT1G77250, AT1G77660, AT1G77770, AT1G78070, AT1G78990, AT1G80245, AT1G80290, AT2G02370, AT2G03020, AT2G07180, AT2G15780, AT2G17990, AT2G18560, AT2G18570, AT2G18680, AT2G18690, AT2G20010, AT2G20720, AT2G20780, AT2G21380, AT2G25735,
AT2G26680, AT2G26970, AT2G32020, AT2G32030, AT2G32140, AT2G32380, AT2G33710, AT2G35480, AT2G36220, AT2G36770, AT2G36780, AT2G37150, AT2G38580, AT2G38870, AT2G39920, AT2G45100, AT2G46000, AT2G46200, AT3G01310, AT3G01570, AT3G01820, AT3G01830, AT3G02070, AT3G02300, AT3G02840,
AT3G03020, AT3G03410, AT3G03420, AT3G03670, AT3G03680, AT3G04360, AT3G06780, AT3G07320, AT3G07600, AT3G09020, AT3G10590, AT3G10930, AT3G12040, AT3G12910, AT3G15970, AT3G16530, AT3G18250, AT3G19010, AT3G19240, AT3G19660, AT3G19870, AT3G19990, AT3G20800, AT3G21300, AT3G24120,
AT3G25610, AT3G26910, AT3G44280, AT3G44960, AT3G46960, AT3G47890, AT3G47910, AT3G48950, AT3G50200, AT3G50270, AT3G51330, AT3G52470, AT3G52640, AT3G57950, AT3G62280, AT4G00090, AT4G03820, AT4G13000, AT4G13230, AT4G14250, AT4G15140, AT4G16540, AT4G17260, AT4G18540, AT4G19420,
AT4G21630, AT4G22620, AT4G22640, AT4G23030, AT4G24050, AT4G24160, AT4G24530, AT4G26470, AT4G27350, AT4G28350, AT4G28460, AT4G28550, AT4G30230, AT4G31130, AT4G36010, AT4G36210, AT4G39320, AT4G40080, AT5G01890, AT5G03610, AT5G03795, AT5G03870, AT5G04020, AT5G04250, AT5G04310,
AT5G04970, AT5G06560, AT5G09800, AT5G12340, AT5G12930, AT5G15140, AT5G15190, AT5G16590, AT5G18400, AT5G18550, AT5G19340, AT5G23130, AT5G23850, AT5G24240, AT5G24810, AT5G25930, AT5G27920, AT5G37490, AT5G37840, AT5G39020, AT5G39380, AT5G39410, AT5G41100, AT5G42140, AT5G42960,
AT5G43410, AT5G44050, AT5G44260, AT5G47490, AT5G48480, AT5G48970, AT5G49530, AT5G50740, AT5G51490, AT5G51950, AT5G52760, AT5G56350, AT5G57060, AT5G57480, AT5G58210, AT5G58640, AT5G58784, AT5G60160, AT5G65530, AT5G66050, ATAF1, ATBFRUCT1, ATSTE14B, BAK1, BCA3,
BCS1, BGLU19, BGLU42, BIR1, BKI1, BOP1, BOP2, BOR5, BPG2, CERK1, CIP8, CIPK22, CK1, CKS, CKX3, CML37, CML42, CMPG2, CNGC17, COR47, CPC, CPK1, CRF5, CSLA02, CTF2A,
CTF2B, CYP702A3, CYP71B6, CYP72A7, CYP76C1, CYP76C4, CYP77A5P, CYP77A6, CYP77A9, CYP81D8, CYS2, DA1, DGK5, DIS1, DL1B, DRD1, DSEL, EDA39, EDR2, EIN4, EMB2763, ENP, ERD10, ESC, ESE2,
EXL6, EXO70B2, EXO70D2, EXPA13, FAH1, GAD3, GAD4, GALS3, GATA5, GBF1, GH3.1, GH9B1, GH9B6, GI, GLU2, GPAT5, GSTU10, HAM4, HB24, HEB1, HEMA2, HOS15, IGMT2, IGMT3, IGMT4,
IQD22, IRE1A, JAZ12, JAZ8, KAS III, LBD16, LFR, LOX3, LOX4, LPD1, LPLAT1, LRB1, LYK2, MAPKKK5, MBF1A, MC1, MC8, MEE29, MES11, MIRO2, MMP, MPB2C, MPK11, MTM1, MTN1,
MUB4, MVP1, MYB2, NAC053, NAC13, NFXL1, NPC4, NPC5, NRT2.5, NSL1, PANB2, PANK1, PAP1, PCK1, PDE149, PDE337, PG1, PHT1;8, PHT1;9, PID, PLA2A, PMAT1, PNG1, PRA1.B4, PROPEP3,
PUR ALPHA-1, RABA4C, RAD4, RAE1, RBOHD, RHA1B, RHA3B, RK3, ROPGEF9, RRA2, RS31a, RSH2, RTFL8, RUG2, RUP1, SAC3A, SARK, SAUR36, SC3, SCAMP2, SDR5, SERK4, SERK5, SHH2, STP4,
STY46, SUC5, SULTR3;1, SUMO5, THO5, Tic20-IV, TIM17-1, TOE3, TOPP9, TPPJ, TPX2, TRM31, TUA1, UBP24, UGT71C5, UGT73B5, ULP1A, VAMP711, VDD, VPS2.1, VPS28-1, WES1, WOX13, WRKY25, WRKY30,
XBAT34, XEG113, XLG3, YLS9

Collection: Literature
